# References for The Tight Adherence (Pilus) Biogenesis Apparatus (TABA) Family (TC 9.A.47)

Bernardo, S.M. and S.A. Lee. (2010). Candida albicans SUR7 contributes to secretion, biofilm formation, and macrophage killing. BMC Microbiol 10: 133.
Bottacini, F., D. van Sinderen, and M. Ventura. (2017). Omics of bifidobacteria: research and insights into their health-promoting activities. Biochem. J. 474: 4137-4152.
Clock, S.A., P.J. Planet, B.A. Perez, and D.H. Figurski. (2008). Outer membrane components of the Tad (tight adherence) secreton of Aggregatibacter actinomycetemcomitans. J. Bacteriol. 190: 980-990.
Rose, R.J., D. Verger, T. Daviter, H. Remaut, E. Paci, G. Waksman, A.E. Ashcroft, and S.E. Radford. (2008). Unraveling the molecular basis of subunit specificity in P pilus assembly by mass spectrometry. Proc. Natl. Acad. Sci. USA 105: 12873-12878.
Young, M.E., T.S. Karpova, B. Brügger, D.M. Moschenross, G.K. Wang, R. Schneiter, F.T. Wieland, and J.A. Cooper. (2002). The Sur7p family defines novel cortical domains in Saccharomyces cerevisiae, affects sphingolipid metabolism, and is involved in sporulation. Mol. Cell Biol. 22: 927-934.